Tiracizine (INN)
KEGG drug D07164

Properties
Formula: C21H25N3O3
Exact mass: 367.1896
Mol weight: 367.44

Efficacy
Antiarrhythmic

Classification
Anatomical Therapeutic Chemical (ATC) classification > C CARDIOVASCULAR SYSTEM > C01 CARDIAC THERAPY > C01E OTHER CARDIAC PREPARATIONS > C01EB Other cardiac preparations > C01EB11 Tiracizine

Comment
ATC code: C01EB11

Cross-references
CAS: 83275-56-3
PubChem: 51091503
LigandBox: D07164
